RHEA:74747: myricetin + S-adenosyl-L-methionine = 3-O-methylmyricetin + S-adenosyl-L-homocysteine + H(+)

Left side:
- myricetin [myricetin(1−)]: CHEBI:58395; formula C15H9O8, charge -1; SMILES O=c1c([O-])c(-c2cc(O)c(O)c(O)c2)oc2cc(O)cc(O)c12
- S-adenosyl-L-methionine [S-adenosyl-L-methionine zwitterion]: CHEBI:59789; formula C15H23N6O5S, charge 1; SMILES C[S+](CC[C@H]([NH3+])C(=O)[O-])C[C@H]1O[C@@H](n2cnc3c(N)ncnc32)[C@H](O)[C@@H]1O
Right side:
- 3-O-methylmyricetin [3-O-methylmyricetin 7-olate]: CHEBI:194072; formula C16H11O8, charge -1; SMILES COc1c(-c2cc(O)c(O)c(O)c2)oc2cc([O-])cc(O)c2c1=O
- S-adenosyl-L-homocysteine [S-adenosyl-L-homocysteine zwitterion]: CHEBI:57856; formula C14H20N6O5S, charge 0; SMILES Nc1ncnc2c1ncn2[C@@H]1O[C@H](CSCC[C@H]([NH3+])C(=O)[O-])[C@@H](O)[C@H]1O
- H(+) [hydron]: CHEBI:15378; formula H, charge 1; SMILES [H+]
Reaction SMILES (left to right): O=C1C([O-])=C(C2=CC(O)=C(O)C(O)=C2)OC2=C1C(O)=CC(O)=C2.C[S+](CC[C@H]([NH3+])C(=O)[O-])C[C@H]1O[C@@H](N2C=NC3=C2N=CN=C3N)[C@H](O)[C@@H]1O>>COC1=C(C2=CC(O)=C(O)C(O)=C2)OC2=C(C1=O)C(O)=CC([O-])=C2.NC1=NC=NC2=C1N=CN2[C@@H]1O[C@H](CSCC[C@H]([NH3+])C(=O)[O-])[C@@H](O)[C@H]1O.[H+]
Status: approved, chemically balanced.
Cross-references: MetaCyc RXN-13912

Enzymes curated in Swiss-Prot (2 proteins, 2 organisms):
- Solanum habrochaites (Wild tomato) (Lycopersicon hirsutum): MOMT3, Myricetin 3-O-methyltransferase 3 (M9Z1G5; physiological direction left-to-right; experimental; PMID:22711283)
- Solanum lycopersicum (Tomato) (Lycopersicon esculentum): MOMT3, Myricetin 3-O-methyltransferase 3 (A0A3Q7HYF0; physiological direction left-to-right; experimental; PMID:22711283)

Literature: PMID:22711283
